GMP biosynthesis in Proteus mirabilis (strain HI4320)

Class: Purine metabolism

Sub-pathway: GMP from XMP (L-Gln route)
Step 1 of 1: GMP synthase [glutamine-hydrolyzing], gene guaA (PMI1545), UniProt B4EY59, EC 6.3.5.2
  XMP + L-glutamine + ATP + H2O = GMP + L-glutamate + AMP + diphosphate + 2 H(+) [RHEA:11680]
  Function: Catalyzes the synthesis of GMP from XMP.
  Evidence for the pathway: by sequence model
